Organism: Escherichia coli
Category: Metabolite Pathway / Metabolic

Reactions and transport
1. NADH + Hydrogen Ion + Oxygen + 3-(3-Hydroxyphenyl)propanoic acid => 3-(2,3-dihydroxyphenyl)propanoate + Water + NAD; catalysed by 3-(3-hydroxy-phenyl)propionate/3-hydroxycinnamic acid hydroxylase (mhpA); EC 1.14.13.127
2. 3-(2,3-dihydroxyphenyl)propanoate + Oxygen => Hydrogen Ion + 2-Hydroxy-6-ketononadienedicarboxylate; catalysed by 2,3-dihydroxyphenylpropionate 1,2-dioxygenase (mhpB)
3. Water + 2-Hydroxy-6-ketononadienedicarboxylate => Succinic acid + (2Z)-2-hydroxypenta-2,4-dienoate + Hydrogen Ion; catalysed by 2-hydroxy-6-oxononatrienedioate hydrolase (mhpC)
4. (2Z)-2-hydroxypenta-2,4-dienoate => 2-oxopent-4-enoate; spontaneous; in Cytosol
5. 2-oxopent-4-enoate => Water + 4-hydroxy-2-oxopentanoate; catalysed by 2-hydroxypentadienoate hydratase (mhpD); EC 4.2.1.80
6. 4-hydroxy-2-oxopentanoate => Pyruvic acid + Acetaldehyde; catalysed by 4-hydroxy-2-oxovalerate aldolase (mhpE); EC 4.1.3.39
7. Coenzyme A + NAD + Acetaldehyde => NADH + Hydrogen Ion + Acetyl-CoA; catalysed by Acetaldehyde dehydrogenase (mhpF); EC 1.2.1.10
8. Pyruvic acid => Carbon dioxide + 2-Acetolactate; catalysed by acetohydroxybutanoate synthase / acetolactate synthase (ilvN, ilvB), acetohydroxybutanoate synthase / acetolactate synthase 2 (ilvN, ilvB), acetolactate synthase / acetohydroxybutanoate synthase 3 (ilvH, ilvI), acetolactate synthase / acetohydroxybutanoate synthase (ilvH, ilvI), acetohydroxybutanoate synthase / acetolactate synthase (ilvM, ilvG)
9. Oxygen + Hydrogen Ion + NADH + m-Coumaric acid => NAD + 2-Hydroxy-3-(4-hydroxyphenyl)propenoic acid + Water; catalysed by 3-(3-hydroxy-phenyl)propionate/3-hydroxycinnamic acid hydroxylase (mhpA); EC 1.14.13.127; in Cytosol
10. Oxygen + 2-Hydroxy-3-(4-hydroxyphenyl)propenoic acid => Hydrogen Ion + 2-Hydroxy-6-ketononatrienedioate; catalysed by 2,3-dihydroxyphenylpropionate 1,2-dioxygenase (mhpB); EC 1.13.11.16
11. Water + 2-Hydroxy-6-ketononatrienedioate => 2-Hydroxy-2,4-pentadienoate + Hydrogen Ion + Fumaric acid; catalysed by 2-hydroxy-6-oxononatrienedioate hydrolase (mhpC); EC 3.7.1.14
12. 2-Hydroxy-2,4-pentadienoate => 2-oxopent-4-enoate; spontaneous
13. NADH + Hydrogen Ion + Oxygen + trans-Cinnamic acid => cis-3-(3-Carboxyethenyl)-3,5-cyclohexadiene-1,2-diol + NAD; catalysed by 3-phenylpropionate dioxygenase system (hcaD, hcaF, hcaC, hcaE); EC 1.18.1.3
14. cis-3-(3-Carboxyethenyl)-3,5-cyclohexadiene-1,2-diol + NAD => NADH + Hydrogen Ion + 2-Hydroxy-3-(4-hydroxyphenyl)propenoic acid; catalysed by 3-phenylpropionate-dihydrodiol/cinnamic acid-dihydrodiol dehydrogenase (hcaB); EC 1.3.1.87

Proteins
Acetolactate synthase isozyme 1 small subunit (ilvN, P0ADF8); Acetolactate synthase isozyme 1 large subunit (ilvB, P08142); Acetolactate synthase isozyme 2 small subunit (ilvM, P0ADG1); Acetolactate synthase isozyme 3 large subunit (ilvI, P00893); Acetolactate synthase isozyme 3 small subunit (ilvH, P00894); 3-(3-hydroxy-phenyl)propionate/3-hydroxycinnamic acid hydroxylase (mhpA, P77397); 3-phenylpropionate/cinnamic acid dioxygenase subunit beta (hcaF, Q47140); 3-phenylpropionate-dihydrodiol/cinnamic acid-dihydrodiol dehydrogenase (hcaB, P0CI31); 2,3-dihydroxyphenylpropionate/2,3-dihydroxicinnamic acid 1,2-dioxygenase (mhpB, P0ABR9); 3-phenylpropionate/cinnamic acid dioxygenase subunit alpha (hcaE, P0ABR5); 3-phenylpropionate/cinnamic acid dioxygenase ferredoxin subunit (hcaC, P0ABW0); 4-hydroxy-2-oxovalerate aldolase (mhpE, P51020); Acetolactate synthase isozyme 2 large subunit (ilvG, P00892); 2-hydroxy-6-oxononadienedioate/2-hydroxy-6-oxononatrienedioate hydrolase (mhpC, P77044); Acetaldehyde dehydrogenase (mhpF, P77580); 2-keto-4-pentenoate hydratase (mhpD, P77608); 3-phenylpropionate/cinnamic acid dioxygenase ferredoxin--NAD(+) reductase component (hcaD, P77650)

Metabolites
(2Z)-2-hydroxypenta-2,4-dienoate; 2-Acetolactate; 2-Hydroxy-2,4-pentadienoate; 2-Hydroxy-3-(4-hydroxyphenyl)propenoic acid; 2-Hydroxy-6-ketononadienedicarboxylate; 2-Hydroxy-6-ketononatrienedioate; 2-oxopent-4-enoate; 3-(2,3-dihydroxyphenyl)propanoate; 3-(3-Hydroxyphenyl)propanoic acid; 4-hydroxy-2-oxopentanoate; Acetaldehyde; Acetyl-CoA; Carbon dioxide; Coenzyme A; Fumaric acid; Hydrogen Ion; NAD; NADH; Oxygen; Pyruvic acid; Succinic acid; Water; cis-3-(3-Carboxyethenyl)-3,5-cyclohexadiene-1,2-diol; m-Coumaric acid; trans-Cinnamic acid

Description
The pathway starts with trans-cinnamate interacting with a hydrogen ion, an oxygen molecule, and a NADH through a cinnamate dioxygenase resulting in a NAD and a cis-3-(3-Carboxyethenyl)-3,5-cyclohexadiene-1,2-diol which then interact together through a 2,3-dihydroxy-2,3-dihydrophenylpropionate dehydrogenase resulting in the release of a hydrogen ion, an NADH molecule and a 2,3 dihydroxy-trans-cinnamate. The second way by which the 2,3 dihydroxy-trans-cinnamate is acquired is through a 3-hydroxy-trans-cinnamate interacting with a hydrogen ion, a NADH and an oxygen molecule through a 3-(3-hydroxyphenyl)propionate 2-hydroxylase resulting in the release of a NAD molecule, a water molecule and a 2,3-dihydroxy-trans-cinnamate. The compound 2,3 dihydroxy-trans-cinnamate then interacts with an oxygen molecule through a 2,3-dihydroxyphenylpropionate 1,2-dioxygenase resulting in a hydrogen ion and a 2-hydroxy-6-oxonona-2,4,7-triene-1,9-dioate. The latter compound then interacts with a water molecule through a 2-hydroxy-6-oxononatrienedioate hydrolase resulting in a release of a hydrogen ion, a fumarate molecule and (2Z)-2-hydroxypenta-2,4-dienoate. The latter compound reacts spontaneously to isomerize into a 2-oxopent-4-enoate. This compound is then hydrated through a 2-oxopent-4-enoate hydratase resulting in a 4-hydroxy-2-oxopentanoate. This compound then interacts with a 4-hydroxy-2-ketovalerate aldolase resulting in the release of a pyruvate, and an acetaldehyde. The acetaldehyde then interacts with a coenzyme A and a NAD molecule through a acetaldehyde dehydrogenase resulting in a hydrogen ion, a NADH and an acetyl-coa which can be incorporated into the TCA cycle

References
PMID 3777934, PMID 9324265, PMID 8399388, PMID 6345502, PMID 3531186, PMID 5881653, PMID 11729263, PMID 9603882, PMID 9098055, PMID 4348920, PMID 8752345, PMID 9278503, PMID 9205837, PMID 16738553, PMID 9758851

Pathway: 2-Oxopent-4-enoate Metabolism (SMP0001904, PW001890)